SUR4, fatty acid elongase SUR4 (Saccharomyces cerevisiae S288c)
============================================================

Lipid-related gene in the LIPID MAPS Proteome Database (LMP007236). Gene ID 851087. UniProt P40319.

Synonyms: APA1; ELO3; SRE1; VBM1
Catalytic Activity: A very-long-chain acyl-CoA + malonyl-CoA = CoA + a very-long-chain 3-oxoacyl-CoA + CO(2)
Catalytic Activity: A very-long-chain acyl-CoA + malonyl-CoA = CoA + a very-long-chain 3-oxoacyl-CoA + CO(2). {ECO:0000269 PubMed:12684876}.
Function: Component of a microsomal membrane bound long-chain fatty acid elongation system, which produces the 20-26-carbon very long-chain fatty acids (VLCFA) from long-chain fatty acid precursors and is involved ceramide and inositol sphingolipid biosynthesis. Component of elongase III, which synthesizes 20-26- carbon fatty acids from 18-carbon-fatty acyl-CoA primers such as stearoyl-CoA by incorporation of malonyl-CoA (PubMed:9211877, PubMed:12684876). Affects plasma membrane H(+)-ATPase activity. May act on a glucose-signaling pathway that controls the expression of several genes that are transcriptionally regulated by glucose such as PMA1, HXT3 and SNF3 (PubMed:8027068). {ECO:0000269 PubMed:12684876, ECO:0000269 PubMed:8027068, ECO:0000269 PubMed:9211877}.
Similarity: Belongs to the ELO family
Similarity: Belongs to the ELO family. {ECO:0000305}.
Subcellular Location: Endoplasmic reticulum membrane {ECO:0000269 PubMed:12087109, ECO:0000269 PubMed:14562095, ECO:0000269 PubMed:9832547}; Multi-pass membrane protein .
Subcellular Location: Endoplasmic reticulum membrane {ECO:0000269 PubMed:12087109, ECO:0000269 PubMed:14562095, ECO:0000269 PubMed:9832547}; Multi-pass membrane protein {ECO:0000305}.
KEGG pathways: Biosynthesis of secondary metabolites; Biosynthesis of unsaturated fatty acids; Fatty acid biosynthesis, elongation, endoplasmic reticulum; Fatty acid elongation; Fatty acid metabolism; Metabolic pathways
BioCyc pathways: very long chain fatty acid biosynthesis II
Reactome pathways: Fatty acid, triacylglycerol, and ketone body metabolism; Fatty Acyl-CoA Biosynthesis; Metabolism; Metabolism of lipids and lipoproteins; Synthesis of very long-chain fatty acyl-CoAs; Triglyceride Biosynthesis
GO function: fatty acid elongase activity (IMP)
GO process: fatty acid biosynthetic process (IMP); fatty acid elongation (IMP); post-Golgi vesicle-mediated transport (IGI); sphingolipid biosynthetic process (IMP)
GO component: endoplasmic reticulum (IDA); integral component of membrane (IEA)
Domains: ELO family